A glycan

Properties:
  Mass: 1479.4
  Composition: (Gal)1 (GlcNAc)4 (Man)3

The glycan described above: (Gal)1 (GlcNAc)4 (Man)3
KEGG glycan G05639

Cross-references:
  CCSD
  GlyTouCan: G91073KG
  JCGGDB: JCGG-STR011811
